Pathway: fatty acid beta-oxidation
Organism: Cronobacter sakazakii (strain ATCC BAA-894) (Enterobacter sakazakii)

Class: Lipid metabolism

Member: 3-ketoacyl-CoA thiolase, gene fadA (ESA_03715), UniProt A7MQM5, EC 2.3.1.16
  an acyl-CoA + acetyl-CoA = a 3-oxoacyl-CoA + CoA [RHEA:21564]
  Location: Cytoplasm
  Function: Catalyzes the final step of fatty acid oxidation in which acetyl-CoA is released and the CoA ester of a fatty acid two carbons shorter is formed.
  Evidence for the pathway: by sequence model
Member: Fatty acid oxidation complex subunit alpha, gene fadB (ESA_03714), UniProt A7MQP0, EC 4.2.1.17, 5.1.2.3, 5.3.3.8, 1.1.1.35
  a (3S)-3-hydroxyacyl-CoA + NAD(+) = a 3-oxoacyl-CoA + NADH + H(+) [RHEA:22432]
  a (3S)-3-hydroxyacyl-CoA = a (2E)-enoyl-CoA + H2O [RHEA:16105]
  a 4-saturated-(3S)-3-hydroxyacyl-CoA = a (3E)-enoyl-CoA + H2O [RHEA:20724]
  (3S)-3-hydroxybutanoyl-CoA = (3R)-3-hydroxybutanoyl-CoA [RHEA:21760]
  a (3Z)-enoyl-CoA = a 4-saturated (2E)-enoyl-CoA [RHEA:45900]
  a (3E)-enoyl-CoA = a 4-saturated (2E)-enoyl-CoA [RHEA:45228]
  Evidence for the pathway: by sequence model
Member: 3-ketoacyl-CoA thiolase, gene fadI (ESA_00881), UniProt A7MH80, EC 2.3.1.16
  an acyl-CoA + acetyl-CoA = a 3-oxoacyl-CoA + CoA [RHEA:21564]
  Location: Cytoplasm
  Evidence for the pathway: by sequence model
Member: Fatty acid oxidation complex subunit alpha, gene fadJ (ESA_00882), UniProt A7MH81, EC 4.2.1.17, 5.1.2.3, 1.1.1.35
  a (3S)-3-hydroxyacyl-CoA = a (2E)-enoyl-CoA + H2O [RHEA:16105]
  a 4-saturated-(3S)-3-hydroxyacyl-CoA = a (3E)-enoyl-CoA + H2O [RHEA:20724]
  a (3S)-3-hydroxyacyl-CoA + NAD(+) = a 3-oxoacyl-CoA + NADH + H(+) [RHEA:22432]
  (3S)-3-hydroxybutanoyl-CoA = (3R)-3-hydroxybutanoyl-CoA [RHEA:21760]
  Location: Cytoplasm
  Evidence for the pathway: by sequence model
